BPGM (Homo sapiens): relations recorded in Recon X
The pairs below are inferred automatically from reactions and complexes. Any citations are for those, not for the pair itself.

BPGM catalyses a step that follows the step catalysed by ACOT2 [PMID 216417, 254224, 2537226, 6252205, 16753811, 28245076 and 1 more]; ACOT4 [PMID 216417, 254224, 2537226, 6252205, 16753811, 28245076 and 1 more]; ACOT7 [PMID 216417, 254224, 2537226, 6252205, 16753811, 28245076 and 1 more]; ACYP1 [PMID 254224, 3039264, 7796909, 28245076, 28245077]; ACYP2 [PMID 254224, 3039264, 7796909, 28245076, 28245077]; BAAT [PMID 216417, 254224, 2537226, 6252205, 16753811, 28245076 and 1 more]; EGFL8 [PMID 216417, 254224, 2537226, 6252205, 16753811, 28245076 and 1 more]; ENO2 [PMID 5939, 254224, 2045099, 6626557, 21045285, 28245076 and 1 more]; ENO3 [PMID 5939, 254224, 6626557, 11506403, 21045285, 28245076 and 1 more]; ESPN [PMID 216417, 254224, 2537226, 6252205, 16753811, 28245076 and 1 more]; GAPDH [PMID 183598, 2793178, 3170585, 4555506, 5687724, 7144574 and 6 more]; GAPDHS [PMID 183598, 2793178, 3170585, 4555506, 5687724, 7144574 and 7 more]; MIA3 [PMID 254224, 15949708, 17052986, 28245076, 28245077]; PGAM1 [PMID 254224, 15949708, 17052986, 28245076, 28245077]; PGK1 [PMID 254224, 8440681, 15949708, 17052986, 18463139, 21045285 and 2 more]; PGK2 [PMID 254224, 3453121, 8440681, 15949708, 17052986, 21045285 and 2 more]; PPT1 [PMID 216417, 254224, 2537226, 6252205, 16753811, 28245076 and 1 more]; PPT2 [PMID 216417, 254224, 2537226, 6252205, 16753811, 28245076 and 1 more]; RWDD2A [PMID 254224, 3039264, 7796909, 28245076, 28245077].
BPGM catalyses a step that precedes the step catalysed by ACYP1 [PMID 3039264, 7796909, 15949708, 17052986]; ACYP2 [PMID 3039264, 7796909, 15949708, 17052986]; ENO2 [PMID 5939, 254224, 2045099, 6626557, 21045285, 28245076 and 1 more]; ENO3 [PMID 5939, 254224, 6626557, 11506403, 21045285, 28245076 and 1 more]; GAPDH [PMID 10714828, 15949708, 17052986]; GAPDHS [PMID 10714828, 15949708, 17052986]; MIA3 [PMID 254224, 15949708, 17052986, 28245076, 28245077]; PGAM1 [PMID 254224, 15949708, 17052986, 28245076, 28245077]; PGK1 [PMID 254224, 15949708, 17052986, 18463139, 21045285, 28245076 and 1 more]; PGK2 [PMID 254224, 3453121, 15949708, 17052986, 21045285, 28245076 and 1 more]; PHGDH [PMID 254224, 10713460, 11751922, 15949708, 17052986, 21045285 and 2 more]; RWDD2A [PMID 3039264, 7796909, 15949708, 17052986].
BPGM controls consumption of 2,3-bisphosphonato-D-glycerate(5-) [PMID 15949708, 17052986]; 2-phosphonato-D-glycerate(3-) [PMID 254224, 21045285, 28245076, 28245077]; 3-phosphonato-D-glycerate(3-) [PMID 254224, 21045285, 28245076, 28245077]; 3-phosphonato-D-glyceroyl phosphate(4-) [PMID 4555506, 5687724, 8440681, 15949708, 17052986].
BPGM controls production of 2,3-bisphosphonato-D-glycerate(5-) [PMID 8440681, 15949708, 17052986]; 2-phosphonato-D-glycerate(3-) [PMID 254224, 21045285, 28245076, 28245077]; 3-phosphonato-D-glycerate(3-) [PMID 254224, 15949708, 17052986, 21045285, 28245076, 28245077]; 3-phosphonato-D-glyceroyl phosphate(4-) [PMID 15949708, 17052986].